Organism: Comamonadaceae
Source: RegPrecise 3
Regulator type: Transcription factor
Regulation mode: activator
Genomes: Acidovorax sp. JS42 (9 genes); Polaromonas sp. JS666 (1 genes); Rhodoferax ferrireducens DSM 15236 (1 genes); Polaromonas naphthalenivorans CJ2 (1 genes); Verminephrobacter eiseniae EF01-2 (2 genes); Acidovorax avenae subsp. citrulli AAC00-1 (1 genes); Delftia acidovorans SPH-1 (3 genes); Comamonas testosteroni KF-1 (7 genes); Methylibium petroleiphilum PM1 (6 genes); Variovorax paradoxus S110 (1 genes)
Most common sites: ACTCTATACCCACTTCAGGGT, ACTCTATAGTAACTATAGAGT, ACTCTATAGTTACTATAGAGT, ACATTATAGCTACTATATAGT, ACCTTGGAGTGGCTTCAAGGT, ACCTTGAAGTGGGTCCAGGGT

Regulated gene orthologs, most conserved first:
- cadA (Lead, cadmium, zinc and mercury transporting ATPase (EC 3.6.3.3)): 7 of 10 genomes (Ajs_1335, Rfer_0854, Pnap_4001, Aave_1815, Daci_0479, CtesDRAFT_1695, Vapar_3562)
- czcD (Co/Zn/Cd efflux protein): 4 of 10 genomes (Ajs_3474, Bpro_3481, Veis_1666, Mpe_A2355)
- lspA (Lipoprotein signal peptidase (EC 3.4.23.36)): 3 of 10 genomes (Ajs_1243, Daci_0480, CtesDRAFT_2649)
- PF01841 (Transglutaminase-like protein): 2 of 10 genomes (Ajs_1334, Mpe_A1654)
- pbrR (Lead resistance transcriptional regulator, MerR family): 2 of 10 genomes (Ajs_1241, CtesDRAFT_2651)
- pbrT (Pb(II) uptake protein, ILT family): 2 of 10 genomes (Ajs_1240, Mpe_A2353)
- PF04116 (Sterol desaturase): 1 of 10 genomes (Mpe_A2354)
- czcC (Heavy metal efflux RND outer membrane protein): 1 of 10 genomes (Mpe_A2356)

Regulog: CadR-PbrR - Comamonadaceae
Biological process: Lead resistance; Cadmium resistance
Effector: Lead ion, (Pb2+); Cadmium, ion (Cd2+)
Regulator family: MerR
